Relations of Homo sapiens cis-4-carboxymethylenebut-2-en-4-olide in HumanCyc, through Pathway Commons
The pairs below are inferred automatically from reactions and complexes. Any citations are for those, not for the pair itself.

cis-4-carboxymethylenebut-2-en-4-olide is used to produce maleylacetate.